Regulated entity: NANOG
Type: protein
Organism: Homo sapiens
Identifier: Q9H9S0
Protein name: Homeobox protein NANOG

Curated causal relations that act on it:
A6/b1 integrin (complex: ITGB1, ITGA6) increases the expression of NANOG (indirect).
  Evidence (PMID 18757303; Mus musculus): Recombinant human LN-511 alone was suffi- cient to enable self-renewal of mouse ES cells for up to 169 days (31 passages). Cells cultured on LN-511 maintained expression of pluripotency markers, such as Oct4, Sox2, Tert, UTF1, and Nanog ES cells interacted with LN-511 via β1-integrins, mostly a6b1 and aVb1.

Av/b1 integrin (complex: ITGB1, ITGAV) increases the expression of NANOG (indirect).
  Evidence (PMID 18757303; Mus musculus): Recombinant human LN-511 alone was suffi- cient to enable self-renewal of mouse ES cells for up to 169 days (31 passages). Cells cultured on LN-511 maintained expression of pluripotency markers, such as Oct4, Sox2, Tert, UTF1, and Nanog ES cells interacted with LN-511 via β1-integrins, mostly a6b1 and aVb1.

PRKCE (Protein kinase C epsilon type) up-regulates the activity of NANOG by phosphorylation at Thr280 (GLNVIQQtTRYFSTP), Thr200 (LPMWSNQtWNNSTWS).
  Evidence (PMID 23708658; Homo sapiens): PKCepsilon phosphorylates Nanog at T200 and T280 to enhance Nanog stability, homodimerization and Bmi1 promoter occupancy. Taken together, our results demonstrate that PKCε-mediated phosphorylation at T200 and T280 enhances Nanog protein stability in head and neck squamous cell carcinoma.
  Evidence (PMID 23708658; Homo sapiens): Taken together, our results demonstrate that PKCε-mediated phosphorylation at T200 and T280 enhances Nanog protein stability in head and neck squamous cell carcinoma. These observations confirm that PKCepsilon modulates Nanog transcriptional activity and demonstrate that Nanog is phosphorylated by PKCepsilon at T200 and T280 in vivo.

PTK2 (Focal adhesion kinase 1) up-regulates the activity of NANOG by phosphorylation at Tyr35 (ICGPEENyPSLQMSS), Tyr174 (QKASAPTyPSLYSSY).
  Evidence (PMID 22493428; Homo sapiens, HEK-293 cell): In addition, FAK directly phosphorylates Nanog in a dose-dependent manner by in vitro kinase assay and in cancer cells in vivo. The site-directed mutagenesis of Nanog tyrosines, Y35F and Y174F, blocked phosphorylation and binding by FAK.

NANOG (Homeobox protein NANOG) increases the expression of NANOG by transcriptional regulation.
  Evidence (PMID 16840789; Homo sapiens): We conclude that the Nanog enhancer activity is regulated by both Sall4 and Nanog.

POU5F1 (POU domain, class 5, transcription factor 1) increases the expression of NANOG by transcriptional regulation (indirect).
  Evidence (PMID 17068183; Homo sapiens, embryonic stem cell): To enhance our understanding of the molecular basis of this differentiation event in humans, we used a functional genomics approach involving RNA interference-mediated suppression of OCT4 function in a human ESC line and analysis of the resulting transcriptional profiles to identify OCT4-dependent genes in human cells. We detected altered expression of >1,000 genes, including targets regulated directly by OCT4 either positively (NANOG, SOX2, REX1, LEFTB, LEFTA/EBAF DPPA4, THY1, and TDGF1) or negatively (CDX2, EOMES, BMP4, TBX18, Brachyury [T], DKK1, HLX1, GATA6, ID2, and DLX5), as well as targets for the OCT4-associated stem cell regulators SOX2 and NANOG.

SALL4 (Sal-like protein 4) increases the expression of NANOG by transcriptional regulation.
  Evidence (PMID 16840789; Homo sapiens): We conclude that the Nanog enhancer activity is regulated by both Sall4 and Nanog.

SMAD2/SMAD4 (complex: SMAD4, SMAD2) increases the expression of NANOG by transcriptional regulation.
  Evidence (PMID 18682241; Homo sapiens, esophageal squamous cell carcinoma cell): We also find that SMADs bind with the NANOG promoter and that SMAD2/3 activity enhances NANOG promoter activity.
  Evidence (PMID 19279133; Homo sapiens, embryonic stem cell): Here, we show that Smad2/3, the downstream effectors of Activin/Nodal signalling, bind and directly control the activity of the Nanog gene in hESCs.

SMAD3/SMAD4 (complex: SMAD3, SMAD4) increases the expression of NANOG by transcriptional regulation.
  Evidence (PMID 19279133; Homo sapiens, embryonic stem cell): Here, we show that Smad2/3, the downstream effectors of Activin/Nodal signalling, bind and directly control the activity of the Nanog gene in hESCs.
  Evidence (PMID 18682241; Homo sapiens, esophageal squamous cell carcinoma cell): We also find that SMADs bind with the NANOG promoter and that SMAD2/3 activity enhances NANOG promoter activity.

SOX17/POU5F1 (complex: POU5F1, SOX17) increases the expression of NANOG by transcriptional regulation.
  Evidence (PMID 31583686): Both SOX2 and SOX17 are able to partner with OCT4 and, as a consequence, recognize and bind specific binding motifs.6, 7 In human and mouse ESCs, SOX2/OCT4 bind to canonical motifs (CTTTGTCATGCAAAT-like), which are composite SOX (CATTGTC-like) and OCT (ATGCAAAT-like) motifs This way SOX17 and SOX2 regulate a common set of pluripotency and GC-related genes (PRDM14, DPPA4, TDGF1, NANOG, LIN28A, TRIM71, OTX2, PIM2) (Fig. 6). Additionally, in TCam-2 cells SOX17 binds to compressed motifs or SOX motifs (not bound by SOX2 in ECs), thereby regulating the PGC specifiers PRDM1 and TFAP2C, the GC-related genes NANOS3 and BMP7 and the cancer-related genes MYC and IGF1 (Fig. 6). In 2102EP cells, SOX2 further binds canonical elements or SOX motifs (not bound by SOX17 in TCam-2), regulating additional pluripotency genes (GDF3, LEFTY2, SALL4, SOX2 and POU5F1) (Fig. 6).

SOX2/POU5F1 (complex: SOX2, POU5F1) increases the expression of NANOG by transcriptional regulation.
  Evidence (PMID 31583686): Both SOX2 and SOX17 are able to partner with OCT4 and, as a consequence, recognize and bind specific binding motifs.6, 7 In human and mouse ESCs, SOX2/OCT4 bind to canonical motifs (CTTTGTCATGCAAAT-like), which are composite SOX (CATTGTC-like) and OCT (ATGCAAAT-like) motifs This way SOX17 and SOX2 regulate a common set of pluripotency and GC-related genes (PRDM14, DPPA4, TDGF1, NANOG, LIN28A, TRIM71, OTX2, PIM2) (Fig. 6). Additionally, in TCam-2 cells SOX17 binds to compressed motifs or SOX motifs (not bound by SOX2 in ECs), thereby regulating the PGC specifiers PRDM1 and TFAP2C, the GC-related genes NANOS3 and BMP7 and the cancer-related genes MYC and IGF1 (Fig. 6). In 2102EP cells, SOX2 further binds canonical elements or SOX motifs (not bound by SOX17 in TCam-2), regulating additional pluripotency genes (GDF3, LEFTY2, SALL4, SOX2 and POU5F1) (Fig. 6).

SPP1 (Osteopontin) increases the expression of NANOG by transcriptional regulation (indirect).
  Evidence (PMID 34418441; Homo sapiens, fibroblast, pancreatic ductal carcinoma cell): OPN/SPP1 KD decreased the expressions of KLF4, NANOG, OCT3/4, and ABCG2 compared to scrambled control CAF-CM-treated PC cells

ZNF322 (Zinc finger protein 322) increases the expression of NANOG by transcriptional regulation.
  Evidence (PMID 24550733; Mus musculus): Chromatin immunoprecipitation (ChIP) and dual-luciferase reporter assays revealed that Zfp322a binds to Pou5f1 and Nanog promoters and regulates their transcription.

ZMYM2 (Zinc finger MYM-type protein 2) down-regulates the activity of NANOG by binding.
  Evidence (PMID 31363497; Mus musculus, epiblast): In this work, we identified ZMYM2/ZFP198, which physically associates with NANOG as a key negative regulator of NANOG-mediated reprogramming of both epiblast stem cells and somatic cells.

MAPK3 (Mitogen-activated protein kinase 3) down-regulates NANOG by phosphorylation at Ser52 (MPHTETVsPLPSSMD).
  Evidence (PMID 24793005; Homo sapiens): We found that activation of ERK1 signaling inhibited transactivation activity of Nanog. We showed the direct phosphorylation of Nanog by ERK1 and clearly showed that Ser52 is the major phosphorylation site and Ser65 is weakly phosphorylated by ERK1.

KDM5B (Lysine-specific demethylase 5B) represses the expression of NANOG by transcriptional regulation.
  Evidence (PMID 31776402; Homo sapiens, MDA-MB-231 cell): Phosphorylation of KDM5B at Ser1456 attenuated the occupancy of KDM5B on the promoters of pluripotency genes.

TCF7L1 (Transcription factor 7-like 1) represses the expression of NANOG by transcriptional regulation.
  Evidence (PMID 16894029; Mus musculus, embryonic stem cell line): These experiments showed that Tcf3 is associated with chromatin in the Nanog promoter regions and that the DNA-binding activity of Tcf3 was required for repression.